Pathway: glycerophospholipid metabolism
Organism: Campylobacter jejuni subsp. jejuni serotype O:2 (strain ATCC 700819 / NCTC 11168)

Class: Membrane lipid metabolism

Member: Glycerol-3-phosphate dehydrogenase [NAD(P)+], gene gpsA (Cj1196c), UniProt Q9PN99, EC 1.1.1.94
  dihydroxyacetone phosphate + NADH + H(+) => sn-glycerol 3-phosphate + NAD(+) [RHEA:11092]
  dihydroxyacetone phosphate + NADPH + H(+) => sn-glycerol 3-phosphate + NADP(+) [RHEA:11096]
  Location: Cytoplasm
  Function: Catalyzes the reduction of the glycolytic intermediate dihydroxyacetone phosphate (DHAP) to sn-glycerol 3-phosphate (G3P), the key precursor for phospholipid synthesis.
  Evidence for the pathway: by sequence model
